SUSD1 (Homo sapiens): relations recorded in Comparative Toxicogenomics Database

SUSD1 is affected by (+)-catechin [PMID 24763279]; 2,3,7,8-tetrachlorodibenzodioxine [PMID 20106945, 21632981]; Aflatoxin B2 alpha [PMID 30157460]; aflatoxin B1 [PMID 30157460]; aristolochic acid A [PMID 33212167]; atrazine [PMID 22378314, 31315571, 36841081]; belinostat [PMID 27188386]; benzo[a]pyrene [PMID 27901495, 30157460]; cisplatin [PMID 27392435]; copper(II) sulfate [PMID 19549813]; dexamethasone [PMID 25047013]; doxorubicin [PMID 29803840]; menadione [PMID 20044591]; methylmercury chloride [PMID 28001369]; nickel atom [PMID 25583101]; nickel sulfate [PMID 22714537]; paracetamol [PMID 22230336]; sodium dodecyl sulfate [PMID 31734321]; temozolomide [PMID 31758290]; valproic acid [PMID 17963808, 25979313].